SNORA71A co-expression network
Small Nucleolar RNA 71A Promotes Lung Cancer Cell Proliferation, Migration and Invasion via MAPK/ERK Pathway. Guiliang Tang, et al. J Cancer. 2019;10(10):2261-2275. PMC6584411, F3

SNORA71A co-expression network. (A) Construction of PPI network for SNORA71A co-expressing networks. Interaction network of GO and KEGG pathway enrichment analysis of hub genes in the blue module. The circle size of each node presented the connectivity degree in the weighted gene co-expression network, and different colors represented different GO or KEGG pathways. (B) The top 20 biological processes of SNORA71A co-expressed genes in the blue module were listed. (C) KEGG pathway analysis indicated the pathway of SNORA71A co-expressed genes in the blue module.
